Inhibition of mTOR in bovine monocyte derived macrophages and dendritic cells provides a potential mechanism for postpartum immune dysfunction in dairy cows
Inhibition of mTOR in bovine monocyte derived macrophages and dendritic cells provides a potential mechanism for postpartum immune dysfunction in dairy cows. Anja S. Sipka, et al. Sci Rep. 2022;12:15084. PMC9445052, F7

Summary schematic of hypothesized effects of mTOR inhibition during differentiation of myeloid cell populations in the presence of gram-negative bacterial components (E. coli lipopolysaccharide, LPS). Cows experience a nutrient deficit postpartum at the same time as immune dysfunction. We previously showed that the activation of the mTOR pathway is reduced in postpartum dairy cows. Summarized results are derived from in-vitro pharmacological mTOR inhibition with rapamycin (RAPA) or Torin-1 (TR1) in monocyte derived macrophages (M1, M2), dendritic cells (moDC), and co-culture of moDC with autologous mixed lymphocytes (MLR). We propose that the inflammatory response during nutrient deficit associated mTOR-pathway inhibition may result in the following effects: (1) increased production of reactive oxygen species (ROS) and expression of nitric oxide synthase 2 (NOS2) in M1, (2) decreased pathogen clearance by phagocytosis in M1, (3) selective regulation of pro-inflammatory mediators in M1 (IL12A, IL12B, IL6, IL1β), (4) increased expression of pro-inflammatory, Th1-promoting cytokines in moDC (IL12A, IL12B, IL6, tumor necrosis factor alpha, TNF) and a more potent activation of T cells by increased expression of co-stimulatory molecules (CD80) and cytokine profile changes (decreased IL10, increased TNF and IFNG) in moDC-MLR co-cultures, and (5) decrease in the M2 restorative phenotype hallmark features such as expression of arginase 2 (ARG2), surface CD163, and production of anti-inflammatory IL10. Overall, the observed changes indicate an inflammatory response that is heightened in magnitude and potentially in duration.

Candidate Homo sapiens genes, from OCR of the figure and alias matching: MTOR, CSF2, IFNG, IL6, IL18, IL12A, IL12B, NOS2, IL4, CSF1, IL10, TNF, CD80, ARG2, CD163
Candidate Mus musculus genes, from OCR of the figure and alias matching: Mtor, Csf2, Ifng, Il6, Il18, Il12a, Il12b, Nos2, Il4, Csf1, Il10, Tnf, Cd80, Arg2, Cd163
